EC 1.1.1.39: malate dehydrogenase (decarboxylating)

Other names: Malic enzyme; NAD-malic enzyme; pyruvic-malic carboxylase
Class: Oxidoreductases (EC 1.-.-.-) > Acting on the CH-OH group of donors (EC 1.1.-.-) > With NAD(+) or NADP(+) as acceptor (EC 1.1.1.-)
Reaction catalysed:
- (S)-malate + NAD(+) = pyruvate + CO2 + NADH
Rhea reactions: (S)-malate + NAD(+) = pyruvate + CO2 + NADH (RHEA:12653)
Comments:
- Does not decarboxylate added oxaloacetate.
Cofactors recorded on its proteins: Mg(2+) (6), Mn(2+) (6)
Pathways recorded on its proteins:
- Photosynthesis; C4 acid pathway (1)

Swiss-Prot proteins (6 in 4 organisms):
- Amaranthus hypochondriacus (Prince-of-Wales feather) (Amaranthus hybridus var. hypochondriacus): P37224
- Arabidopsis thaliana (Mouse-ear cress): NAD-ME1 (Q9SIU0), NAD-ME2 (Q8L7K9)
- Rhizobium meliloti (strain 1021) (Ensifer meliloti) (Sinorhizobium meliloti): dme (O30807)
- Solanum tuberosum (Potato): P37221, P37225
